4-methylcatechol degradation (ortho cleavage) (MetaCyc pathway; reactions matched in BKMS-react)

- 4-carboxymethyl-4-methylbutenolide mutase (EC 5.4.99.14): 4-Carboxymethyl-4-methylbut-2-en-1,4-olide = 4-carboxymethyl-3-methylbut-2-en-1,4-olide
   note: multi-step reaction (lactone-lyase x2)   possibly intermediate (bislactone); natural substrates, multi-step reaction
   ids: KEGG R04510; MetaCyc 5.4.99.14-RXN; BRENDA BR37
- no enzyme assigned; catechol 1,2-dioxygenase (EC 1.13.11.1); protocatechuate 3,4-dioxygenase (EC 1.13.11.3): 4-methylcatechol + O2 = (2Z,4Z)-3-methylhexa-2,4-dienedioate
   note: natural substrates
   ids: KEGG R05299; MetaCyc RXN-10080; SABIO-RK 4908; BRENDA BS260576
- 3-oxoadipate CoA-transferase (EC 2.8.3.6): succinyl-CoA + 4-methyl-3-oxoadipate = succinate + 4-methyl-3-oxoadipyl-CoA
   note: natural substrates
   ids: MetaCyc RXN-10085; BRENDA BS360602
- Muconate cycloisomerase (EC 5.5.1.1); Chloromuconate cycloisomerase (EC 5.5.1.7): 3-methyl-cis,cis-muconate = 4-methylmuconolactone
   note: natural substrates
   ids: KEGG R05300; MetaCyc RXN-10081; BRENDA BS368799
-  (EC 5.3.3); muconolactone DELTA-isomerase (EC 5.3.3.4); 4-carboxymethyl-4-methylbutenolide mutase (EC 5.4.99.14);  (EC 5.5.1): 3-methylmuconolactone = 4-methyl-3-oxoadipate enol-lactone
   note: methylmuconolactone isomerase; natural substrates
   ids: KEGG R09225; MetaCyc RXN-10082; BRENDA BS407053
- 3-oxoadipyl-CoA thiolase (EC 2.3.1.174) [Escherichia coli K-12 paaJ]: (2S)-methylsuccinyl-CoA + acetyl-CoA = 4-methyl-3-oxoadipyl-CoA + coenzyme A
   note: .; natural substrates
   ids: MetaCyc RXN-10086
-  (EC 3.1.1); 3-oxoadipate enol-lactonase (EC 3.1.1.24): 4-methyl-3-oxoadipate enol-lactone + H2O = 4-methyl-3-oxoadipate + H+
   note: 4-methyl-3-oxoadipate-enol-lactone hydrolase; natural substrates
   ids: KEGG R09226; MetaCyc RXN-10083; BRENDA BS416319
Gene names in square brackets are Swiss-Prot proteins with that EC number.